EC 5.1.1.8, 4-hydroxyproline epimerase (SABIO-RK enzyme)
Other names: 4-hydroxyproline 2-epimerase; hydroxyproline epimerase; hydroxyproline 2-epimerase; L-hydroxyproline epimerase
Class: Isomerases > Racemases and epimerases > Acting on amino acids and derivatives

Reactions measured:
- trans-4-Hydroxy-L-proline <-> cis-4-Hydroxy-D-proline
- trans-L-3-Hydroxyproline <-> cis-3-Hydroxy-D-proline
- L-Proline <-> D-Proline